Organism: Mus musculus
Source: miRTarBase
Content: experimentally tested microRNA to target interactions; genes are those of the organism named

Repressed targets with strong evidence (1):
- Crebzf (CREB/ATF bZIP transcription factor): Luciferase reporter assay, Western blotting, qRT-PCR, Immunofluorescence (site AAUGACAAACAUAUGGUGUCAUA); PMID 37532927

microRNA: hsa-miR-425-5p
